Organism: Burkholderia pseudomallei (strain 1710b)

Sub-pathway: L-arginine from L-ornithine and carbamoyl phosphate
Step 2 of 3: Argininosuccinate synthase, gene argG (BURPS1710b_0501), UniProt Q3JWY8, EC 6.3.4.5
  L-citrulline + L-aspartate + ATP = 2-(N(omega)-L-arginino)succinate + AMP + diphosphate + H(+) [RHEA:10932]
  Location: Cytoplasm
  Evidence for the pathway: by sequence model

Sub-pathway: L-ornithine and N-acetyl-L-glutamate from L-glutamate and N(2)-acetyl-L-ornithine (cyclic)
Step 1 of 1: Arginine biosynthesis bifunctional protein ArgJ, gene argJ (BURPS1710b_3534), UniProt Q3JNE9, EC 2.3.1.35, 2.3.1.1
  N(2)-acetyl-L-ornithine + L-glutamate = N-acetyl-L-glutamate + L-ornithine [RHEA:15349]
  L-glutamate + acetyl-CoA = N-acetyl-L-glutamate + CoA + H(+) [RHEA:24292]
  Location: Cytoplasm
  Function: Catalyzes two activities which are involved in the cyclic version of arginine biosynthesis: the synthesis of N-acetylglutamate from glutamate and acetyl-CoA as the acetyl donor, and of ornithine by transacetylation between N(2)-acetylornithine and glutamate.
  Evidence for the pathway: by sequence model

Sub-pathway: N(2)-acetyl-L-ornithine from L-glutamate
Step 1 of 4: Arginine biosynthesis bifunctional protein ArgJ, gene argJ (BURPS1710b_3534), UniProt Q3JNE9, EC 2.3.1.35, 2.3.1.1
  N(2)-acetyl-L-ornithine + L-glutamate = N-acetyl-L-glutamate + L-ornithine [RHEA:15349]
  L-glutamate + acetyl-CoA = N-acetyl-L-glutamate + CoA + H(+) [RHEA:24292]
  Location: Cytoplasm
  Function: Catalyzes two activities which are involved in the cyclic version of arginine biosynthesis: the synthesis of N-acetylglutamate from glutamate and acetyl-CoA as the acetyl donor, and of ornithine by transacetylation between N(2)-acetylornithine and glutamate.
  Evidence for the pathway: by sequence model
Step 2 of 4: Acetylglutamate kinase, gene argB (BURPS1710b_0380), UniProt Q3JXA9, EC 2.7.2.8
  N-acetyl-L-glutamate + ATP = N-acetyl-L-glutamyl 5-phosphate + ADP [RHEA:14629]
  Location: Cytoplasm
  Evidence for the pathway: by sequence model

Pathway: L-arginine biosynthesis (amino-acid biosynthesis) in Burkholderia pseudomallei (strain 1710b).
